Organism: Homo sapiens
Source: PhosphoSitePlus disease-associated sites

Proteins with increased modification (1):
- AKT1 (AKT serine/threonine kinase 1): S473-p increased; T308-p increased; PMID 17848913

Proteins with other changes (1):
- KRT8 (keratin 8): S291-p mutation of site; PMID 11850543

Disease: rhabdomyosarcoma
